Pathway figure: Tumor cell and T cells: the pathways that involve MDSC cells, CD8+ T cells, Tumor cells, NK cells and chemotherapy drugs were constructed
Paper: OX40 as a novel target for the reversal of immune escape in colorectal cancer. Lin-Hai Yan, et al. Am J Transl Res. 2021;13(3):923-934. PMC8014382, F1
Text mining of the figure suggests these Homo sapiens genes: VEGFA, APC, KIT, RET

Caption: Pathway analysis of Tumor cell and T cells: the pathways that involve MDSC cells, CD8+ T cells, Tumor cells, NK cells and chemotherapy drugs were constructed.
